Organism: Rattus norvegicus
Source: iPTMnet
Note: the organism is that of the substrates

Substrates (phosphorylation sites) (7):
- Erbb3 (erb-b2 receptor tyrosine kinase 3): S1120 (SIGNOR); T871 (SIGNOR); PMID 12824184
- Dpysl2 (dihydropyrimidinase-like 2): S522 (RLIMS-P); PMID 18220421
- App (amyloid beta precursor protein): T743 (SIGNOR); PMID 10936190
- Grin2a (glutamate ionotropic receptor NMDA type subunit 2A): S1232 (SIGNOR); PMID 11675505
- Ppp1r1b (protein phosphatase 1, regulatory (inhibitor) subunit 1B): T75 (SIGNOR); PMID 10604473
- Ppp1r1a (protein phosphatase 1, regulatory (inhibitor) subunit 1A): S67 (SIGNOR); PMID 11278334
- Amph (amphiphysin): S262 (RLIMS-P); S276 (RLIMS-P); S285 (RLIMS-P); PMID 17419807

Enzyme: Cdk5
